Reaction: 1,2-Diacyl-sn-glycerol(14:0/20:5(5Z,8Z,11Z,14Z,17Z)) (MNXM1091508) + Phosphatidylethanolamine (dihexadec-9enoyl, n-C16:1) (MNXM739592) = Triacylglycerol (14:0/20:5(5Z,8Z,11Z,14Z,17Z)/16:1(9Z)) (MNXM1094164) + a 1-acyl-sn-glycero-3-phosphoethanolamine (n-C16:1) (MNXM6601)
Not balanced or not checked.
Compounds:
- 1,2-Diacyl-sn-glycerol(14:0/20:5(5Z,8Z,11Z,14Z,17Z)) (MNXM1091508; biggM:12dgr140205n3)
- Phosphatidylethanolamine (dihexadec-9enoyl, n-C16:1) (MNXM739592; biggM:pe161), C37H70NO8P, charge 0, SMILES CCCCCCC=CCCCCCCCC(=O)OCC(COP(=O)([O-])OCC[NH3+])OC(=O)CCCCCCCC=CCCCCCC
- Triacylglycerol (14:0/20:5(5Z,8Z,11Z,14Z,17Z)/16:1(9Z)) (MNXM1094164; biggM:tag140205n31619Z)
- a 1-acyl-sn-glycero-3-phosphoethanolamine (n-C16:1) (MNXM6601; metacycM:CPD0-2151), C21H42NO7P, charge 0, SMILES CCCCCCCCC=CCCCCCC(=O)OC[C@@H](O)COP(=O)([O-])OCC[NH3+]

The same reaction in each source database:
- BiGG: 1-Acyl-sn-glycero-3-phosphoethanolamine (n-C16:1) + Triacylglycerol (14:0/20:5(5Z,8Z,11Z,14Z,17Z)/16:1(9Z)) = Phosphatidylethanolamine (dihexadec-9enoyl, n-C16:1) + 1,2-Diacyl-sn-glycerol(14:0/20:5(5Z,8Z,11Z,14Z,17Z))

Names: Phospholipid: diacylglycerol acyltransferase (14:0/20:5(5Z,8Z,11Z,14Z,17Z)/16:1(9Z))

Source identifiers: BiGG PLDAGAT_MYRS_EPA_HDE_PE_11_c
MetaNetX MNXR161669
